Iron metabolism disorders
Homo sapiens pathway, WikiPathways WP5172
Classified as: hemochromatosis type 1; iron metabolism disease; aceruloplasminemia; inherited metabolic disorder; hemochromatosis type 3; hemochromatosis type 2B; atransferrinemia; hemochromatosis type 2A; iron uptake pathway; inborn error of metal metabolism pathway; mitochondrial complex III deficiency; pulmonary hemosiderosis; immunodeficiency 46; hemochromatosis type 5; regulatory pathway; hemochromatosis type 4; neurodegeneration with brain iron accumulation; inborn error of metabolism pathway; altered iron homeostasis pathway; native cell; hypochromic microcytic anemia; GRACILE syndrome; hyperferritinemia-cataract syndrome; iron homeostasis pathway; hemosiderosis; neurodegeneration with brain iron accumulation 3; enterocyte

This pathway was inspired by Figure 40.1 of Chapter 40 (ed. 4) of the book of Blau (ISBN 3642403360 (978-3642403361)).

Intestinal iron is reduced by an cytochrome b reductase 1 (CYBRD1) and transported into intestinal cells by the divalent metal transporter SLC11A2 (or DMT1). Inside cells, iron is stored as ferritin (FT). On the basolateral side, iron leaves the epithelium via a basolateral transporter, SLC40A1 (or IREG1), followed by oxidation through the action of hephaestin (Heph), a membrane-bound ceruloplasmin-like multicopper ferroxidase. Iron-loaded transferrin (Fe2-Tf) binds to the transferrin receptor (TfRC) on the surface of cells. The receptor-transferrin complex, localized in clathrin-coated pits (TTTT), is invaginated and forms endosomes. These specialized endosomes acquire a low internal pH due to the action of a proton pump (not shown). This leads to the dissociation of the iron from transferrin. Iron can be converted into its ferrous form by the metalloreductase STEAP3 and then leave the endosomes via SLC11A2. Apo-transferrin and transferrin receptors recycle to the plasma membrane for reuse. This iron uptake mechanism is found in most cell types, including enterocyte precursor cells. Excess iron can leave at least some cell types via SLC40A1 and can be converted to its ferric form by ceruloplasmin (CP), a non-membrane multicopper ferroxidase. Hereditary hemochromatosis results from mutations in HFE. HFE forms a heterodimer with β2-microglobulin, and some mutations that lead to hemochromatosis interrupt this interaction and thus lead to excess iron accumulation. Defects in a second transferrin receptor, TfR2, have recently been implicated in type 3 hemochromatosis. Hepcidin (HAMP) modulates cellular iron export through ferroportin (SLC40A1) by internalizing it into vesicles when the iron concentration is high. HFE, TfR2 and HJV are Hepcidin regulators which are mutated in hereditary hemochromatosis.

How the pathway is wired:
- Fe³⁺ => Fe²⁺ (catalysed by CYBRD1; Rhea 30404)
- Fe²⁺ -> Fe²⁺ [intestinal epithelial cell] (catalysed by SLC11A2; linked disease: Anemia, hypochromic microcytic, with iron overload 1; Rhea 29581)
- Fe²⁺ [intestinal epithelial cell] => Fe³⁺ [intestinal epithelial cell] (catalysed by FTH1 [intestinal epithelial cell]; linked disease: Hemochromatosis type 5; Rhea 11149)
- Fe²⁺ [intestinal epithelial cell] -> Fe²⁺ [intestinal epithelial cell]
- Fe³⁺ [intestinal epithelial cell] => Fe²⁺ [intestinal epithelial cell] (Rhea 11150)
- Fe²⁺ [intestinal epithelial cell] -> Fe²⁺ (catalysed by SLC40A1 [intestinal epithelial cell]; linked disease: Hemochromatosis type 4; Rhea 28487)
- Fe²⁺ => Fe³⁺ (catalysed by HEPH [intestinal epithelial cell]; Rhea 11149)
- FTL [intestinal epithelial cell] -> Hyperferritinemia -cataract syndrome (dashed line)
- FTL [intestinal epithelial cell] -> L-ferritin deficiency (dashed line)
- FTL [intestinal epithelial cell] -> Neurodegeneration with brain iron accumulation 3 (dashed line)
- SLC40A1 [intestinal epithelial cell] -> SLC40A1 [vesicle] (catalysed by HAMP; linked disease: Hereditary hemochromatosis (type 2b))
- TF binds TF:2xFe³⁺ complex (bound by Fe³⁺; linked disease: Atransferrinemia; Reactome R-HSA-917888.2)
- TF:2xFe³⁺ complex binds TF:TFRC:2xFe³⁺ complex (bound by TFRC; Reactome R-HSA-917987.1)
- TF:TFRC:2xFe³⁺ complex -> TF:2xFe³⁺ complex (linked disease: Immunodeficiency 46; Reactome R-HSA-917807.2)
- TF:2xFe³⁺ complex modifies TF:TFRC complex (catalysed by Low pH [endosome]; this step modifies Fe³⁺ [endosome]; this step modifies Fe³⁺ [endosome]; Reactome R-HSA-917835.1)
- TF:TFRC complex modifies TFRC (this step modifies TF)
- HFE is required for HAMP (linked disease: Hereditary hemochromatosis (type 1))
- TFR2 is required for HAMP (linked disease: Hereditary hemochromatosis (type 3))
- HJV [most cell types, including enterocyte precursor cells] is required for HAMP (linked disease: Hereditary hemochromatosis (type 2a))
- ? -> Neonatal hemochromatosis (dashed line)
- Fe³⁺ [endosome] => Fe²⁺ [endosome] (catalysed by STEAP3 [endosome]; linked disease: Anemia, hypochromic microcytic, with iron overload 2; Reactome R-HSA-917811.1)
- Fe²⁺ [endosome] -> Fe²⁺ [most cell types, including enterocyte precursor cells] (catalysed by SLC11A2 [endosome])
- Fe²⁺ [most cell types, including enterocyte precursor cells] -> Fe²⁺ (catalysed by SLC40A1 [most cell types, including enterocyte precursor cells]; Rhea 28487)
- Fe²⁺ => Fe³⁺ (catalysed by CP; linked disease: Hereditary hypoceruloplasminemia, Cerebellar ataxia, Systemic hemosiderosis, due to aceruloplasminemia; Rhea 11149)
- ? -> Pulmonary hemosiderosis (dashed line)
- BCS1L -> GRACILE syndrome (dashed line)
- BCS1L -> [Mitochondrial complex III assembly]
- UQCRFS1 -> [Mitochondrial complex III assembly]
- UQCRFS1 -> Mitochondrial complex III deficiency, nuclear type 10 (dashed line)
- (R)-pantothenate => (R)-4'- phosphopantothenate + Neurodegeneration with brain iron accumulation 1 (catalysed by PANK2; Rhea 16374; Phosphorylation; PMID 22221393)
- (R)-4'- phosphopantothenate -> [Neurodegeneration with brain iron accumulation (NBIA)]

Also drawn, without a connecting line: TFRC [endosome]

Members (17): STEAP3, TFR2, CP, FTL, HJV, HAMP, HFE, SLC11A2, TF, TFRC, SLC40A1, HEPH, CYBRD1, FTH1, BCS1L, PANK2, UQCRFS1

Compounds: Fe³⁺, Fe²⁺, (R)-4'- phosphopantothenate, (R)-pantothenate

Linked pathways: Mitochondrial complex III assembly; Neurodegeneration with brain iron accumulation (NBIA)
Diagram labels: Legend; Disease; Pathway; Metabolite; Intestine; Complex; Gene; Transferrin bound to 2 ferrous cation (Fe²⁺); Iron transport; Apical side; Storage; Vesicle; Transferrin bound to 2 ferric cation (Fe³⁺); Intestinal epithelial cell; Conversion; Blood; Necessary stimulation; Internalization of membrane-bound receptor; Basal side; Catalysis; Connection to disease; Translocation; Dissociation; Iron metabolism disorders outside of this pathway:; Associated with hepatic iron accumulation due to liver fibrosis; Endosome; Most cell types, including enterocyte precursor cells; Associated with hemosiderin accumulation in macrophages due to repeated bleeding in alveoli; Mutation results in deficiency of mitochondrial complex III important in the respiratory chain; Reduces CoA and 4′-phosphopantetheine levels
Notes on components:
- FTL: Ferritin light chain
- SLC11A2: This is called "DMT1" in the book but it is actually SLC11A2 (ENSG00000110911, coding for P49281) as mentioned in the article.
- TFRC: This is named "transferrin receptor (TfR)" in the book or TFR1 but the gene name for this protein is TFRC (ENSG00000072274, P02786).
- SLC40A1: This is called IREG1 the book but it is actually called SLC40A1 (Q9NP59) as mentioned in the article. It is also called FPN1 (ferroportin 1).
- CYBRD1: This is mentioned in the book as "an unknown ferric reductase (FR) but it is actually cytochrome b reductase 1 (CYBRD1, ENSG00000071967) as mentioned in the articles linked here.
- SLC11A2: This is called DMT1 (or NRAMP2) in the book but the correct name is SLC11A2 (ENSG00000110911).
Literature for components:
- STEAP3: PMID 28303071
- TFR2: PMID 19907144
- CP: PMID 29737252
- HJV: PMID 19907144
- HAMP: PMID 19907144
- HFE: PMID 26456104
- SLC11A2: PMID 15849611
- TFRC: PMID 26642240
- SLC40A1: PMID 28303071
- CYBRD1: PMID 17729393, 28303071
- SLC11A2: PMID 28303071
References:
- Mónica Álvarez-Córdoba et al. (2021) Down regulation of the expression of mitochondrial phosphopantetheinyl-proteins in pantothenate kinase-associated neurodegeneration: pathophysiological consequences and therapeutic perspectives https://pubmed.ncbi.nlm.nih.gov/33952316/. PMID 33952316
- Nemeth E et al. (2009) The role of hepcidin in iron metabolism. Acta Haematol. PMID 19907144
- Jose Irimia-Dominguez et al. (2020) Cryo-EM structures and functional characterization of homo- and heteropolymers of human ferritin variants https://pubmed.ncbi.nlm.nih.gov/33244127/. PMID 33244127
- Leoni V et al. (2012) Metabolic consequences of mitochondrial coenzyme A deficiency in patients with PANK2 mutations. Mol Genet Metab. PMID 22221393
- Sharp P et al. (2007) Molecular mechanisms involved in intestinal iron absorption. World J Gastroenterol. PMID 17729393
- Barton JC et al. (2015) HFE gene: Structure, function, mutations, and associated iron abnormalities. Gene. PMID 26456104
- Blau N et al. (2014) Physician's Guide to the Diagnosis, Treatment, and Follow-Up of Inherited Metabolic Diseases, Chapter 40 ISBN 978-3-642-40337-8.
- Gusic M et al. (2020) Bi-Allelic UQCRFS1 Variants Are Associated with Mitochondrial Complex III Deficiency, Cardiomyopathy, and Alopecia Totalis. Am J Hum Genet. PMID 31883641
- Wang B et al. (2019) Does Ceruloplasmin Defend Against Neurodegenerative Diseases? Curr Neuropharmacol. PMID 29737252
- Jabara HH et al. (2016) A missense mutation in TFRC, encoding transferrin receptor 1, causes combined immunodeficiency. Nat Genet. PMID 26642240
- Wallace DF (2016) The Regulation of Iron Absorption and Homeostasis. Clin Biochem Rev. PMID 28303071
- Kilian LaFreniere et al. (2021) Idiopathic Pulmonary Hemosiderosis https://pubmed.ncbi.nlm.nih.gov/32644388/. PMID 32644388
- Gunshin H et al. (2005) Slc11a2 is required for intestinal iron absorption and erythropoiesis but dispensable in placenta and liver. J Clin Invest. PMID 15849611
- Kourosh Honarmand Ebrahimi et al. (2012) The catalytic center of ferritin regulates iron storage via Fe(II)-Fe(III) displacement https://pubmed.ncbi.nlm.nih.gov/23001032/. PMID 23001032